Complex: Meiob-Rpa2-Spata22 complex
Organism: Mus musculus
Source: CORUM 5.0

Subunits:
- Meiob
- Rpa2
- Spata22